Pathway figure: Hypothetical relations between cell wall polymers and stress signaling mediated by the FLA4-FEI pathway
Paper: The FLA4-FEI Pathway: A Unique and Mysterious Signaling Module Related to Cell Wall Structure and Stress Signaling. Georg J. Seifert. Genes (Basel). 2021 Feb;12(2):145. PMC7912651, F1

Caption: Hypothetical relations between cell wall polymers and stress signaling mediated by the FLA4-FEI pathway. At the center of the pathway FLA4 and the FEIs might repress 1-AMINOCYCLOPROPANE 1-CARBOXYLIC ACID SYNTHASE (ACS), which could affect various other growth regulators, including abscisic acid (ABA), auxin, ethylene, jasmonic acid, and salicylic acid. ABA regulates osmotic and oxidative stress responses. ACC influences intracellular calcium by activating GLUTAMATE RECEPTOR HOMOLOGS (GLRs) and also affects transcription of cell wall peroxidases and extensins, which could crosslink cell wall polysaccharides. There appears to be a tight interaction between the FLA4-FEI pathway and THE1 as well as MCA1 in cell wall integrity (CWI) sensing. The physical interactions that connect cell wall polymers with the FLA4-FEI pathway are presently unknown (dashed arrows).
